Organism: Homo sapiens

Receptors in cell-cell communication lists:
[this ligand] (Protocadherin gamma-C4): listed by CellChatDB v2; PCDH signalling; cell-cell contact; PMID 35253643, 32694982

Ligand: PCDHGC4
Protein name: Protocadherin gamma-C4